Relations of Homo sapiens CIR1 in Comparative Toxicogenomics Database, through Pathway Commons
Pathway Commons computed the links between genes from records about chemicals. Many just mean that two genes share a chemical or a treatment in the cited papers.

CIR1 has its state changed by AQP7 [PMID 11972053, 32406909]; AQP9 [PMID 11972053, 19341753, 32406909]; AS3MT [PMID 28537708, 32406909]; CTSL [PMID 23968587, 32406909]; GSTO1 [PMID 16930657, 32406909]; PNP [PMID 12928150, 19248796, 32406909]; SLCO1B1 [PMID 16479312, 32406909].
CIR1 is affected by 17beta-estradiol [PMID 31614463]; FR900359 [PMID 37730182]; Glyphosate [PMID 31295307]; N(alpha)-methyl-L-tryptophan [PMID 31054353]; all-trans-retinoic acid [PMID 33167477]; arsenite(3-) [PMID 32406909]; cadmium atom [PMID 35301059]; cisplatin [PMID 27392435]; copper(II) sulfate [PMID 19549813]; coumarin [PMID 35688186]; cyclosporin A [PMID 25562108]; dicrotophos [PMID 28302478]; ethyl methanesulfonate [PMID 23649840]; methyl methanesulfonate [PMID 23649840]; nickel atom [PMID 23195993]; perfluorooctane-1-sulfonic acid [PMID 27153767]; ribonucleotide; urethane [PMID 28818685]; valproic acid [PMID 23179753, 25979313].
CIR1 is in a complex with G3BP1.